Automatic matches of the figure's words to Homo sapiens gene names (unchecked): SLC7A5, AANAT, TPH2, SIRT6
Automatic matches of the figure's words to Mus musculus gene names (unchecked): Slc7a5, Aanat, Tph2, Sirt6

Caption: SIRT6 regulates tryptophan metabolism, maintaining balance between the kynurenine and serotonin-melatonin pathways. Left panel: Under normal SIRT6 function, balanced tryptophan catabolism ensures proper serotonin and melatonin secretion, maintains circadian regulation, enhances sleep quality, and prevents neurodegeneration. Right panel: SIRT6 deficiency leads to excessive kynurenine pathway activation, producing toxic metabolites (KA kynurenic acid, XA xanthurenic acid, QA quinolinic acid, AA anthranilic acid) that cause cell death. Tryptophan depletion through the kynurenine pathway reduces serotonin and melatonin production, resulting in altered sleeping patterns, reduced neurotransmitter secretion, and neurodegeneration. SIRT6 acts as a gatekeeper by balancing tryptophan catabolism gene expression, restricting the accumulation of kynurenine pathway byproducts, and preserving neuronal integrity. Created in BioRender. Toiber, D. (2025) https://BioRender.com/gq8zznc
Paper: Histone deacetylase SIRT6 regulates tryptophan catabolism and prevents metabolite imbalance associated with neurodegeneration. Shai Kaluski-Kopatch, et al. Nat Commun. 2026;17(NA). PMC12789597, F8
Pathway figure: Graphical summary of SIRT6’s regulatory role in balancing tryptophan metabolism and its effect on brain health
